Transfer of TDP-N-acetylfucosamine:lipid II N-acetylfucosaminyl group: reactions of human microbiome metabolites

Source: MiMeDB, the Microbial Metabolites Database

Reactions (main precursor => main product):
Undecaprenyl-diphospho-N-acetylglucosamine-N-acetylmannosaminuronate => dTDP; enzyme: TDP-N-acetylfucosamine:lipid II N-acetylfucosaminyltransferase; found in 1 microbe, among them Escherichia coli; source PathBank
dTDP-4-Acetamido-4,6-dideoxy-D-galactose => dTDP; enzyme: TDP-N-acetylfucosamine:lipid II N-acetylfucosaminyltransferase; found in 1 microbe, among them Escherichia coli; source PathBank